ap1m1 (ZFIN:ZDB-GENE-110126-1)
Organism: Danio rerio
Type: Gene Ontology causal activity model

Annotated activities:
- ap1m1 acts causally upstream of or within brain development [PMID 24123392]
- ap1m1 acts causally upstream of or within digestive tract development [PMID 24123392]